GMP biosynthesis via salvage pathway in Sinorhizobium medicae (strain WSM419) (Ensifer medicae)

Class: Purine metabolism

Sub-pathway: GMP from guanine
Step 1 of 1: Xanthine-guanine phosphoribosyltransferase, gene gpt (Smed_1386), UniProt A6U9A2, EC 2.4.2.-, 2.4.2.22
  guanine + 5-phospho-alpha-D-ribose 1-diphosphate => GMP + diphosphate [RHEA:25424]
  xanthine + 5-phospho-alpha-D-ribose 1-diphosphate => XMP + diphosphate [RHEA:10800]
  hypoxanthine + 5-phospho-alpha-D-ribose 1-diphosphate => IMP + diphosphate [RHEA:17973]
  Cofactors: Mg(2+)
  Location: Cell inner membrane; Peripheral membrane protein
  Evidence for the pathway: by sequence model
